Mycobacterium tuberculosis: Success through dormancy
Mycobacterium tuberculosis: Success through dormancy. Martin Gengenbacher, et al. FEMS Microbiol Rev. ;36(3):514-532. PMC3319523, F2

Growing evidence suggests that pathogenic mycobacteria rely on lipids in vivo. Degradation of fatty acids by β-oxidation leads to acetyl-CoA (C2) and for uneven chain length or methyl-branched fatty acids additionally to propionyl-CoA (C3). The pathogen can directly metabolize C2 units via the tricarboxcylic acid (TCA) cycle while excessive accumulation of toxic propionyl-CoA is prevented by two metabolic routes: (1) the methylcitrate cycle and (2) the methylmalonyl pathway. The products of both pathways can enter the TCA cycle, either directly (succinate) or after conversion to succinyl-CoA (methylmalonyl-CoA). Moreover, methylmalonyl-CoA is a building block of methyl-branched lipids. Mycobacterial isocitrate lyase (Icl) plays a key role in the methylcitrate cycle and the glyoxylate shunt. The intermediate glyoxylate can be used terminally to generate pyruvate (via malate), from which glycolytic substrates can be replenished by gluconeogenesis. C3 bodies of the glycolysis/gluconeogenesis and acetyl-CoA are required for biosynthesis of triacylglycerol, a lipid relevant during dormancy.

Text mining of the figure suggests these Homo sapiens genes: FOXD3
